A mathematical model


Species
- MET: initial 1.9127
- HGF: initial 0
- pMET: initial 1
- MEK: initial 58.6416
- pMEK: initial 1
- ERK: initial 39.8096
- pERK: initial 1
- PI3K: initial 3.68054
- PI3K_atMembrane: initial 1
- AKT: initial 12.0114
- pAKT_T308: initial 1
- pAKT_T308_S473: initial 1
- mTOR_free: initial 6.44681
- Mapkap1_free: initial 4.00996
- mTORC2: initial 1
- pTSC: initial 1
- TSC: initial 1.38084
- Rptor_free: initial 3.356
- mTORC1: initial 1
- S6K: initial 1.88983
- pS6K: initial 1
- S6: initial 371.951
- pS6: initial 1
- pMet_au: initial 1
- pERK_au: initial 1
- pAkt_Thr308_au: initial 1
- ppAkt_Ser473_au: initial 1
- pS6_au: initial 1
- tMet_au: initial 1
- tERK_au: initial 1
- tAkt_au: initial 1
- tS6_au: initial 1

Reactions
1. HGFinducedMETphosphorylationNISS: MET + HGF => pMET
   rate = k_phospho_MET * MET * HGF * cytoplasm
2. basalMETphosphorylation: MET => pMET
   rate = k_phospho_MET_basal * MET * cytoplasm
3. pMETdegradation: pMET => (nothing)
   rate = k_pMET_degradation * pMET * cytoplasm
4. METexpression: (nothing) => MET
   rate = k_MET_expression * cytoplasm
5. METdegradation: MET => (nothing)
   rate = k_MET_degradation * MET * cytoplasm
6. METinducedMEKphosphorylation: MEK => pMEK
   modifier: pMET (raises the rate)
   rate = k_phospho_MEK * MEK * pMET * cytoplasm
7. MEKdephosphorylation: pMEK => MEK
   rate = k_dephospho_pMEK * pMEK * cytoplasm
8. MEKinducedERKphosphorylation: ERK => pERK
   modifier: pMEK (raises the rate)
   rate = k_phospho_ERK * ERK * pMEK * cytoplasm
9. ERKdephosphorylation: pERK => ERK
   rate = k_dephospho_pERK * pERK * cytoplasm
10. PI3KactivationinhibitedbypS6K: PI3K => PI3K_atMembrane
   modifiers: pMET (raises the rate), pS6K (lowers the rate)
   rate = k_recruit_PI3K_MET * PI3K * pMET * 1 / (1 + k_inhibit_IRS1_S6K * pS6K) * cytoplasm
11. PI3Kinactivation: PI3K_atMembrane => PI3K
   rate = k_release_PI3K * PI3K_atMembrane * cytoplasm
12. PhosphorylationofAKTatT308: AKT => pAKT_T308
   modifier: PI3K_atMembrane (raises the rate)
   rate = k_phospho_AKT_T308 * AKT * PI3K_atMembrane * cytoplasm
13. PhosphorylationofAKTatS473: pAKT_T308 => pAKT_T308_S473
   modifier: mTORC2 (raises the rate)
   rate = k_phospho_AKT_S473 * pAKT_T308 * mTORC2 * cytoplasm
14. DephosphorylationofAKTatS473: pAKT_T308_S473 => pAKT_T308
   rate = k_dephospho_pAKT_S473 * pAKT_T308_S473 * cytoplasm
15. DephosphorylationofAKTatT308: pAKT_T308 => AKT
   rate = k_dephospho_pAKT_T308 * pAKT_T308 * cytoplasm
16. mTORC2complexformationinhibitedbypS6K: mTOR_free + Mapkap1_free => mTORC2
   modifiers: PI3K_atMembrane (raises the rate), pS6K (lowers the rate)
   rate = k_build_mTORC2 * mTOR_free * Mapkap1_free * PI3K_atMembrane * 1 / (1 + k_inhibit_mTORC2_S6K * pS6K) * cytoplasm
17. mTORC2complexdissociation: mTORC2 => mTOR_free + Mapkap1_free
   rate = k_dissociate_mTORC2 * mTORC2 * cytoplasm
18. TSCdephosphorylation: pTSC => TSC
   rate = k_dephospho_TSC * pTSC * cytoplasm
19. TSCphosphorylationbypERK: TSC => pTSC
   modifier: pERK (raises the rate)
   rate = k_phospho_TSC_ERK * TSC * pERK * cytoplasm
20. TSCphosphorylationbypAKT: TSC => pTSC
   modifier: pAKT_T308
   rate = k_phospho_TSC_AKT * TSC * pAKT_T308 * cytoplasm
21. mTORC1complexformation: mTOR_free + Rptor_free => mTORC1
   modifier: pTSC (raises the rate)
   rate = k_build_mTORC1 * mTOR_free * Rptor_free * pTSC * cytoplasm
22. mTORC1complexdissociation: mTORC1 => mTOR_free + Rptor_free
   rate = k_dissociate_mTORC1 * mTORC1 * cytoplasm
23. S6KphosphorylationbymTORC1: S6K => pS6K
   modifier: mTORC1 (raises the rate)
   rate = k_phospho_S6K * S6K * mTORC1 * cytoplasm
24. S6Kdephosphorylation: pS6K => S6K
   rate = k_dephospho_S6K * pS6K * cytoplasm
25. S6phosphorylationbypS6K: S6 => pS6
   modifier: pS6K (raises the rate)
   rate = k_phospho_S6 * S6 * pS6K * cytoplasm
26. S6dephosphorylation: pS6 => S6
   rate = k_dephospho_pS6 * pS6 * cytoplasm

Rules and equations
- pMet_au = scale_pMET * pMET + offset_pMET
- pERK_au = scale_pERK * pERK + offset_pERK
- pAkt_Thr308_au = scale_pAKT_T308 * (pAKT_T308 + pAKT_T308_S473) + offset_pAKT_T308
- ppAkt_Ser473_au = scale_pAKT_S473 * pAKT_T308_S473 + offset_pAKT_S473
- pS6_au = scale_pS6 * pS6 + offset_pS6
- tMet_au = scale_tMET * (MET + pMET) + offset_tMET
- tERK_au = scale_tERK * (pERK + ERK)
- tAkt_au = scale_tAKT * (pAKT_T308_S473 + pAKT_T308 + AKT)
- tS6_au = scale_tS6 * (pS6 + S6)

Parameters
k_phospho_MET = 0.00767304; k_phospho_MET_basal = 0.000365749; k_pMET_degradation = 0.0203593; k_MET_expression = 1; k_MET_degradation = 0.00193922; k_phospho_MEK = 38.0937; k_dephospho_pMEK = 16.4103; k_phospho_ERK = 0.0272659; k_dephospho_pERK = 123.511; k_recruit_PI3K_MET = 27.3435; k_inhibit_IRS1_S6K = 565.201; k_release_PI3K = 2.23011
k_phospho_AKT_T308 = 26.9667; k_phospho_AKT_S473 = 40.8631; k_dephospho_pAKT_S473 = 0.519179; k_dephospho_pAKT_T308 = 24.2282; k_build_mTORC2 = 0.0412877; k_inhibit_mTORC2_S6K = 549.81; k_dissociate_mTORC2 = 0.00826689; k_dephospho_TSC = 0.389776; k_phospho_TSC_ERK = 0.00199842; k_phospho_TSC_AKT = 0; k_build_mTORC1 = 0.0632966; k_dissociate_mTORC1 = 0.375432
k_phospho_S6K = 16.6544; k_dephospho_S6K = 0.290159; k_phospho_S6 = 0.0010206; k_dephospho_pS6 = 0.641187; scale_pMET = 1.55187; offset_pMET = 0.169319; scale_pERK = 2.71828; offset_pERK = 0.295962; scale_pAKT_T308 = 0.253671; offset_pAKT_T308 = 0.260359; scale_pAKT_S473 = 0.320518; offset_pAKT_S473 = 0.297045
scale_pS6 = 2.71828; offset_pS6 = 0.598328; scale_tMET = 0.437181; offset_tMET = 0.385297; scale_tERK = 0.0223384; scale_tAKT = 0.0655251; scale_tS6 = 0.00265212

Initial assignments
- pMET = MET * k_phospho_MET_basal / k_pMET_degradation
- pMEK = MEK * MET * k_phospho_MEK * k_phospho_MET_basal / (k_dephospho_pMEK * k_pMET_degradation)
- pERK = ERK * MEK * MET * k_phospho_ERK * k_phospho_MEK * k_phospho_MET_basal / (k_dephospho_pERK * k_dephospho_pMEK * k_pMET_degradation)
- PI3K_atMembrane = MET * PI3K * k_dephospho_S6K * k_dissociate_mTORC1 * k_phospho_MET_basal * k_recruit_PI3K_MET / (k_pMET_degradation * k_release_PI3K * (Rptor_free * S6K * k_build_mTORC1 * k_inhibit_IRS1_S6K * k_phospho_S6K * mTOR_free * TSC * k_phospho_TSC_ERK * ERK * MEK * MET * k_phospho_ERK * k_phospho_MEK * k_phospho_MET_basal / (k_dephospho_pERK * k_dephospho_pMEK * k_pMET_degradation) / k_dephospho_TSC + k_dephospho_S6K * k_dissociate_mTORC1))
- pAKT_T308 = AKT * MET * PI3K * k_dephospho_S6K * k_dissociate_mTORC1 * k_phospho_AKT_T308 * k_phospho_MET_basal * k_recruit_PI3K_MET / (k_dephospho_pAKT_T308 * k_pMET_degradation * k_release_PI3K * (Rptor_free * S6K * k_build_mTORC1 * k_inhibit_IRS1_S6K * k_phospho_S6K * mTOR_free * TSC * k_phospho_TSC_ERK * ERK * MEK * MET * k_phospho_ERK * k_phospho_MEK * k_phospho_MET_basal / (k_dephospho_pERK * k_dephospho_pMEK * k_pMET_degradation) / k_dephospho_TSC + k_dephospho_S6K * k_dissociate_mTORC1))
- pAKT_T308_S473 = AKT * MET^2 * Mapkap1_free * PI3K^2 * k_build_mTORC2 * k_dephospho_S6K^3 * k_dissociate_mTORC1^3 * k_phospho_AKT_S473 * k_phospho_AKT_T308 * k_phospho_MET_basal^2 * k_recruit_PI3K_MET^2 * mTOR_free / (k_dephospho_pAKT_S473 * k_dephospho_pAKT_T308 * k_dissociate_mTORC2 * k_pMET_degradation^2 * k_release_PI3K^2 * (Rptor_free^3 * S6K^3 * k_build_mTORC1^3 * k_inhibit_IRS1_S6K^2 * k_inhibit_mTORC2_S6K * k_phospho_S6K^3 * mTOR_free^3 * (TSC * k_phospho_TSC_ERK * ERK * MEK * MET * k_phospho_ERK * k_phospho_MEK * k_phospho_MET_basal / (k_dephospho_pERK * k_dephospho_pMEK * k_pMET_degradation) / k_dephospho_TSC)^3 + Rptor_free^2 * S6K^2 * k_build_mTORC1^2 * k_dephospho_S6K * k_dissociate_mTORC1 * k_inhibit_IRS1_S6K^2 * k_phospho_S6K^2 * mTOR_free^2 * (TSC * k_phospho_TSC_ERK * ERK * MEK * MET * k_phospho_ERK * k_phospho_MEK * k_phospho_MET_basal / (k_dephospho_pERK * k_dephospho_pMEK * k_pMET_degradation) / k_dephospho_TSC)^2 + 2 * Rptor_free^2 * S6K^2 * k_build_mTORC1^2 * k_dephospho_S6K * k_dissociate_mTORC1 * k_inhibit_IRS1_S6K * k_inhibit_mTORC2_S6K * k_phospho_S6K^2 * mTOR_free^2 * (TSC * k_phospho_TSC_ERK * ERK * MEK * MET * k_phospho_ERK * k_phospho_MEK * k_phospho_MET_basal / (k_dephospho_pERK * k_dephospho_pMEK * k_pMET_degradation) / k_dephospho_TSC)^2 + 2 * Rptor_free * S6K * k_build_mTORC1 * k_dephospho_S6K^2 * k_dissociate_mTORC1^2 * k_inhibit_IRS1_S6K * k_phospho_S6K * mTOR_free * TSC * k_phospho_TSC_ERK * ERK * MEK * MET * k_phospho_ERK * k_phospho_MEK * k_phospho_MET_basal / (k_dephospho_pERK * k_dephospho_pMEK * k_pMET_degradation) / k_dephospho_TSC + Rptor_free * S6K * k_build_mTORC1 * k_dephospho_S6K^2 * k_dissociate_mTORC1^2 * k_inhibit_mTORC2_S6K * k_phospho_S6K * mTOR_free * TSC * k_phospho_TSC_ERK * ERK * MEK * MET * k_phospho_ERK * k_phospho_MEK * k_phospho_MET_basal / (k_dephospho_pERK * k_dephospho_pMEK * k_pMET_degradation) / k_dephospho_TSC + k_dephospho_S6K^3 * k_dissociate_mTORC1^3))
- mTORC2 = MET * Mapkap1_free * PI3K * k_build_mTORC2 * k_dephospho_S6K^2 * k_dissociate_mTORC1^2 * k_phospho_MET_basal * k_recruit_PI3K_MET * mTOR_free / (k_dissociate_mTORC2 * k_pMET_degradation * k_release_PI3K * (Rptor_free^2 * S6K^2 * k_build_mTORC1^2 * k_inhibit_IRS1_S6K * k_inhibit_mTORC2_S6K * k_phospho_S6K^2 * mTOR_free^2 * (TSC * k_phospho_TSC_ERK * ERK * MEK * MET * k_phospho_ERK * k_phospho_MEK * k_phospho_MET_basal / (k_dephospho_pERK * k_dephospho_pMEK * k_pMET_degradation) / k_dephospho_TSC)^2 + Rptor_free * S6K * k_build_mTORC1 * k_dephospho_S6K * k_dissociate_mTORC1 * k_inhibit_IRS1_S6K * k_phospho_S6K * mTOR_free * TSC * k_phospho_TSC_ERK * ERK * MEK * MET * k_phospho_ERK * k_phospho_MEK * k_phospho_MET_basal / (k_dephospho_pERK * k_dephospho_pMEK * k_pMET_degradation) / k_dephospho_TSC + Rptor_free * S6K * k_build_mTORC1 * k_dephospho_S6K * k_dissociate_mTORC1 * k_inhibit_mTORC2_S6K * k_phospho_S6K * mTOR_free * TSC * k_phospho_TSC_ERK * ERK * MEK * MET * k_phospho_ERK * k_phospho_MEK * k_phospho_MET_basal / (k_dephospho_pERK * k_dephospho_pMEK * k_pMET_degradation) / k_dephospho_TSC + k_dephospho_S6K^2 * k_dissociate_mTORC1^2))
- pTSC = TSC * k_phospho_TSC_ERK * ERK * MEK * MET * k_phospho_ERK * k_phospho_MEK * k_phospho_MET_basal / (k_dephospho_pERK * k_dephospho_pMEK * k_pMET_degradation) / k_dephospho_TSC
- mTORC1 = Rptor_free * k_build_mTORC1 * mTOR_free * TSC * k_phospho_TSC_ERK * ERK * MEK * MET * k_phospho_ERK * k_phospho_MEK * k_phospho_MET_basal / (k_dephospho_pERK * k_dephospho_pMEK * k_pMET_degradation) / k_dephospho_TSC / k_dissociate_mTORC1
- pS6K = Rptor_free * S6K * k_build_mTORC1 * k_phospho_S6K * mTOR_free * TSC * k_phospho_TSC_ERK * ERK * MEK * MET * k_phospho_ERK * k_phospho_MEK * k_phospho_MET_basal / (k_dephospho_pERK * k_dephospho_pMEK * k_pMET_degradation) / k_dephospho_TSC / (k_dephospho_S6K * k_dissociate_mTORC1)
- pS6 = Rptor_free * S6 * S6K * k_build_mTORC1 * k_phospho_S6 * k_phospho_S6K * mTOR_free * TSC * k_phospho_TSC_ERK * ERK * MEK * MET * k_phospho_ERK * k_phospho_MEK * k_phospho_MET_basal / (k_dephospho_pERK * k_dephospho_pMEK * k_pMET_degradation) / k_dephospho_TSC / (k_dephospho_S6K * k_dephospho_pS6 * k_dissociate_mTORC1)
- k_MET_expression = MET * k_MET_degradation + MET * k_phospho_MET_basal

This is BIOMD0000001102:model_Burbano2023_HGFsignaling_in_NAFLD-SDMice_woHGF.xml (BioModels BIOMD0000001102, file model_Burbano2023_HGFsignaling_in_NAFLD-SDMice_woHGF.xml).